Organism: Homo sapiens
Specific function: Non-catalytic component of the multisynthase complex. Stimulates the catalytic activity of cytoplasmic arginyl-tRNA synthase (PubMed:10358004). Binds tRNA. Possesses inflammatory cytokine activity (PubMed:11306575). Negatively regulates TGF-beta signaling through stabilization of SMURF2 by binding to SMURF2 and inhibiting its SMAD7-mediated degradation (By similarity). Involved in glucose homeostasis through induction of glucagon secretion at low glucose levels (By similarity). Promotes dermal fibroblast proliferation and wound repair (PubMed:16472771). Regulates KDELR1-mediated retention of HSP90B1/gp96 in the endoplasmic reticulum (By similarity). Plays a role in angiogenesis by inducing endothelial cell migration at low concentrations and endothelian cell apoptosis at high concentrations (PubMed:12237313). Induces maturation of dendritic cells and monocyte cell adhesion (PubMed:11818442). Modulates endothelial cell responses by degrading HIF-1A through interaction with PSMA7 (PubMed:19362550).
Domains: tRNA_bind (PF01588)

Associated metabolites
Glucagon; TGF-beta

Gene Ontology
Biological process: negative regulation of endothelial cell proliferation; positive regulation of glucagon secretion; tRNA aminoacylation for protein translation; angiogenesis; apoptotic process; cell-cell signaling; leukocyte migration; defense response to virus; inflammatory response
Cellular component: Golgi apparatus; cell surface; membrane; extracellular space; aminoacyl-tRNA synthetase multienzyme complex; cytosol; nucleus; endoplasmic reticulum
Molecular function: protein homodimerization activity; GTPase binding; tRNA binding; cytokine activity

References
PMID 14702039, PMID 15489334, PMID 10358004, PMID 17443684, PMID 20068231, PMID 14500886, PMID 22814378, PMID 23186163, PMID 21269460, PMID 24275569, PMID 25944712, PMID 22223895, PMID 7929199, PMID 24312579, PMID 10850427, PMID 11306575, PMID 12237313, PMID 16472771, PMID 19362550, PMID 19131329, PMID 19289464, PMID 21092922, PMID 25114211, PMID 10852899, PMID 11157763

Protein: Aminoacyl tRNA synthase complex-interacting multifunctional protein 1 (gene AIMP1, UniProt Q12904, HMDBP13586); also called Multisynthase complex auxiliary component p43